EC 1.8.1.17: dimethylsulfone reductase

Reaction catalysed:
- dimethyl sulfoxide + NAD(+) + H2O = dimethyl sulfone + NADH + H(+)
Class: Oxidoreductases (EC 1.-.-.-) > Acting on a sulfur group of donors (EC 1.8.-.-) > With NAD(+) or NADP(+) as acceptor (EC 1.8.1.-)
Rhea reactions: dimethyl sulfoxide + NAD(+) + H2O = dimethyl sulfone + NADH + H(+) (RHEA:30219)
